Pathway figure: Chemical Tumor Biology of Heparan Sulfate Proteoglycans
Paper: Chemical Tumor Biology of Heparan Sulfate Proteoglycans. Karthik Raman, et al. Curr Chem Biol. ;4(1):20-31. PMC2892923, Fig. 4
Text mining of the figure suggests these Homo sapiens genes: FGF23, FGF22, HPSE, PGF, FGF20, FGF4, FGF10, VEGFB, FGF21, FGF3, FGF14, FGF6, FGFR4, FGF2, FGF1, FGF13, VEGFA, FGFRL1, FGF9, FGF12, FGF17, VEGFC, FGF18, FGF8, VEGFD, FGF7, SELE, SELP, FGF11, FGFR3, FGFR1, FGF16, SELL, FGF5, FGFR2, FGF19

Caption: From gathered evidence presented in this article, HS is involved in several key functions regarding cancer progression. Cell metastasis depends on HS to provide P-Selectin binding so cells can adhere. As an antenna molecule, HS also plays a role in transducing signals from external growth factors by forming complexes with growth factor receptors. Additionally it is necessary for efficient activation of Heparanase, which is necessary for invasion, angiogenesis, and inflammation. By binding P-Selectins on platelets, HS also protects cancer cells from natural killer (NK) cell activity. Systemically, shed cell-surface HS can form paracrine signaling complexes FGFRs. Additionally, though not completely understood, cancer cells instigate circulating lymphocytes to upregulate heparanase activity; as an antenna molecule, HS is probably involved in this pathway as well.
